DGKZ (diacylglycerol kinase, zeta)
Signalling relations curated in SPIKE. Organism: Homo sapiens.

- Interacts with: ALK (Y2H) [PMID 17145710]; RB1 (Y2H) [PMID 17145710]; RBL1 (Y2H) [PMID 17145710]; RBL2 (Y2H) [PMID 17145710]; POLR2M (IP) [PMID 16169070]; SAT1 (IP) [PMID 16169070]; GCOM1 (Y2H) [PMID 16169070]